Organism: Homo sapiens
Category: Metabolite Pathway / Drug Action

## Summary
Phenylbutazone (also named fenilbutazona or butazolidin or bute) is a nonsteroidal anti-inflammatory drug (NSAID). It can be used to treat the pain and fever in animal. However, Phenylbutazone is not approved in United State and United Kingdom for human use anymore because of severe adverse effects. Phenylbutazone can block prostaglandin synthesis by the action of inhibition of prostaglandin G/H synthase 1 and 2. Prostaglandin G/H synthase 1 and 2 catalyze the arachidonic acid to prostaglandin G2, and also catalyze prostaglandin G2 to prostaglandin H2 in the metabolism pathway. Decreased prostaglandin synthesis in many animal model's cell is caused by presence of phenylbutazone.

## Proteins
Cytochrome P450 4A11 (CYP4A11, Q02928); Aldo-keto reductase family 1 member C3 (AKR1C3, P42330); Leukotriene C4 synthase (LTC4S, Q16873); Glutathione peroxidase 1 (GPX1, P07203); Cytochrome P450 2U1 (CYP2U1, Q7Z449); Cytochrome P450 2E1 (CYP2E1, P05181); Cytochrome P450 2B6 (CYP2B6, P20813); Cytochrome P450 4F8 (CYP4F8, P98187); Cytochrome P450 2J2 (CYP2J2, P51589); Cytochrome P450 2C8 (CYP2C8, P10632); Prostaglandin-H2 D-isomerase (PTGDS, P41222); Thromboxane-A synthase (TBXAS1, P24557); Prostaglandin E synthase (PTGES, O14684); Carbonyl reductase [NADPH] 1 (CBR1, P16152); Cytosolic phospholipase A2 beta (PLA2G4B, P0C869); Prostacyclin synthase (PTGIS, Q16647); Bifunctional epoxide hydrolase 2 (EPHX2, P34913); Gamma-glutamyltranspeptidase 1 (GGT1, P19440); Leukotriene-B(4) omega-hydroxylase 2 (CYP4F3, Q08477); Leukotriene-B(4) omega-hydroxylase 1 (CYP4F2, P78329); Leukotriene A-4 hydrolase (LTA4H, P09960); Prostamide/prostaglandin F synthase (PRXL2B, Q8TBF2); Arachidonate 15-lipoxygenase (ALOX15, P16050); Arachidonate 12-lipoxygenase, 12S-type (ALOX12, P18054); Arachidonate 15-lipoxygenase B (ALOX15B, O15296); Prostaglandin G/H synthase 1 (PTGS1, P23219); Prostaglandin G/H synthase 2 (PTGS2, P35354); Arachidonate 5-lipoxygenase (ALOX5, P09917); Arachidonate 12-lipoxygenase, 12R-type (ALOX12B, O75342)

## Metabolites
11,12,15-THETA; 11,12-DiHETrE; 11,12-Epoxyeicosatrienoic acid; 11,14,15-THETA; 11-Dehydro-thromboxane B2; 11-Epi-PGF2a; 11H-14,15-EETA; 12(R)-HETE; 12(R)-HPETE; 12(S)-HETE; 12(S)-HPETE; 12-KETE; 12-Keto-leukotriene B4; 14,15-DiHETrE; 14,15-Epoxy-5,8,11-eicosatrienoic acid; 15(S)-HETE; 15(S)-HPETE; 15-Deoxy-d-12,14-PGJ2; 15H-11,12-EETA; 16(R)-HETE; 19(S)-HETE; 2,3-Dinor-8iso prostaglandin F1α; 2,3-Dinor-8iso prostaglandin F2α; 20-Carboxy-leukotriene B4; 20-Hydroxy-leukotriene B4; 20-Hydroxyeicosatetraenoic acid; 5,6-DHET; 5,6-Epoxy-8,11,14-eicosatrienoic acid; 5,6-Epoxytetraene; 5-HETE; 5-HPETE; 5-KETE; 6-Keto-prostaglandin F1a; 6-Ketoprostaglandin E1; 8(S)-HPETE; 8,9-DiHETrE; 8,9-Epoxyeicosatrienoic acid; 8-HETE; 8-Isoprostane; Arachidonic acid; Glutathione; L-Glutamic acid; Leukotriene A4; Leukotriene B4; Leukotriene C4; Leukotriene D4; LysoPC(14:0/0:0); NADP; NADPH; Oxidized glutathione; Oxygen; PC(14:0/20:4(5Z,8Z,11Z,14Z)); Phenylbutazone; Prostaglandin A2; Prostaglandin B2; Prostaglandin D2; Prostaglandin E2; Prostaglandin F2a; Prostaglandin G2; Prostaglandin H2; Prostaglandin I2; Prostaglandin J2; Prostaglandin-c2; Thromboxane A2; Thromboxane B2; Water; δ-12-Prostaglandin J2

## Steps
1. PC(14:0/20:4(5Z,8Z,11Z,14Z)) + Water <=> LysoPC(14:0/0:0) + Arachidonic acid; enzyme: Cytosolic phospholipase A2 beta (PLA2G4B); EC 3.1.1.4; in Cytoplasm
2. Arachidonic acid + Oxygen + NADPH => Water + NADP + 20-Hydroxyeicosatetraenoic acid; enzyme: Leukotriene-B(4) omega-hydroxylase 2 (CYP4F3); in Endoplasmic Reticulum
3. Oxygen + Arachidonic acid => 12(S)-HPETE; enzyme: Arachidonate 12-lipoxygenase, 12S-type (ALOX12); in Cytoplasm
4. 12(S)-HPETE => 12(S)-HETE; spontaneous; in Endoplasmic Reticulum
5. 12(S)-HPETE => 12-KETE; spontaneous; in Endoplasmic Reticulum
6. Oxygen + Arachidonic acid => 15(S)-HPETE; enzyme: Arachidonate 15-lipoxygenase (ALOX15); in Cytoplasm
7. 15(S)-HPETE => 5,6-Epoxytetraene; spontaneous; in Endoplasmic Reticulum
8. 5,6-Epoxytetraene => Leukotriene A4; spontaneous; in Endoplasmic Reticulum
9. Water + Leukotriene A4 => Leukotriene B4; enzyme: Leukotriene A-4 hydrolase (LTA4H); EC 3.3.2.6; in Cytoplasm
10. Oxygen + NADPH + Leukotriene B4 => Water + 20-Hydroxy-leukotriene B4 + NADP; enzyme: Leukotriene-B(4) omega-hydroxylase 1 (CYP4F2); in Endoplasmic Reticulum Membrane
11. 20-Hydroxy-leukotriene B4 => 20-Carboxy-leukotriene B4; spontaneous; in Endoplasmic Reticulum
12. Leukotriene B4 => 12-Keto-leukotriene B4; spontaneous; in Endoplasmic Reticulum Membrane
13. Leukotriene A4 + Glutathione => Leukotriene C4; enzyme: Leukotriene C4 synthase (LTC4S); EC 4.4.1.20; in Endoplasmic Reticulum Membrane
14. Water + Leukotriene C4 => Leukotriene D4 + L-Glutamic acid; enzyme: Gamma-glutamyltranspeptidase 1 (GGT1); in Cytoplasm
15. 15(S)-HPETE + 2 Glutathione => Water + Oxidized glutathione + 15(S)-HETE; enzyme: Glutathione peroxidase 1 (GPX1); EC 1.11.1.9; in Cytoplasm
16. 15(S)-HPETE + Oxygen => Water + 15H-11,12-EETA; enzyme: Cytochrome P450 2C8 (CYP2C8); EC 1.14.14.1; in Endoplasmic Reticulum Membrane
17. Oxygen + 15H-11,12-EETA => Water + 11,12,15-THETA; enzyme: Cytochrome P450 2C8 (CYP2C8); EC 1.14.14.1; in Endoplasmic Reticulum Membrane
18. 15(S)-HPETE + Oxygen => Water + 11H-14,15-EETA; enzyme: Cytochrome P450 2C8 (CYP2C8); EC 1.14.14.1; in Endoplasmic Reticulum Membrane
19. Oxygen + 11H-14,15-EETA => Water + 11,14,15-THETA; enzyme: Cytochrome P450 2C8 (CYP2C8); EC 1.14.14.1; in Endoplasmic Reticulum Membrane
20. Oxygen + Arachidonic acid => 8(S)-HPETE; enzyme: Arachidonate 15-lipoxygenase B (ALOX15B); in Cytoplasm
21. 8(S)-HPETE => 8-HETE; spontaneous; in Endoplasmic Reticulum
22. Arachidonic acid + Oxygen => Water + 20-Hydroxyeicosatetraenoic acid; enzyme: Cytochrome P450 4F8 (CYP4F8) in Endoplasmic Reticulum, Cytochrome P450 2U1 (CYP2U1), Cytochrome P450 4A11 (CYP4A11); EC 1.14.15.3; in Endoplasmic Reticulum Membrane
23. Arachidonic acid => 8-Isoprostane; spontaneous; in Endoplasmic Reticulum
24. 8-Isoprostane => 2,3-Dinor-8iso prostaglandin F1α; spontaneous; in Endoplasmic Reticulum
25. 8-Isoprostane => 2,3-Dinor-8iso prostaglandin F2α; spontaneous; in Endoplasmic Reticulum
26. Oxygen + Arachidonic acid => Water + 5,6-Epoxy-8,11,14-eicosatrienoic acid; enzyme: Cytochrome P450 2B6 (CYP2B6); EC 1.14.13.-; in Endoplasmic Reticulum Membrane
27. Water + 5,6-Epoxy-8,11,14-eicosatrienoic acid => 5,6-DHET; enzyme: Epoxide hydratase 2 (EPHX2); in Cytoplasm
28. Oxygen + Arachidonic acid => Water + 8,9-Epoxyeicosatrienoic acid; enzyme: Cytochrome P450 2B6 (CYP2B6); EC 1.14.13.-; in Endoplasmic Reticulum Membrane
29. Water + 8,9-Epoxyeicosatrienoic acid => 8,9-DiHETrE; enzyme: Epoxide hydratase 2 (EPHX2); in Cytoplasm
30. Oxygen + Arachidonic acid => Water + 5-HPETE; enzyme: Arachidonate 5-lipoxygenase (ALOX5); EC 1.13.11.34; in Cytoplasm
31. 5-HPETE + 2 Glutathione => 5-HETE + Water + Oxidized glutathione; enzyme: Glutathione peroxidase 1 (GPX1); EC 1.11.1.9; in Cytoplasm
32. 5-HETE => 5-KETE; spontaneous; in Endoplasmic Reticulum
33. Oxygen + 5-HPETE => Water + Leukotriene A4; enzyme: Arachidonate 5-lipoxygenase (ALOX5); EC 1.13.11.34; in Cytoplasm
34. Oxygen + Arachidonic acid => 19(S)-HETE + Water; enzyme: Cytochrome P450 2U1 (CYP2U1), Cytochrome P450 2J2 (CYP2J2), Cytochrome P450 2E1 (CYP2E1); in Endoplasmic Reticulum Membrane
35. Oxygen + Arachidonic acid => 12(R)-HPETE; enzyme: Arachidonate 12-lipoxygenase, 12R-type (ALOX12B); EC 1.13.11.-; in Endoplasmic Reticulum Membrane
36. 12(R)-HPETE => 12(R)-HETE; spontaneous; in Endoplasmic Reticulum
37. Oxygen + Arachidonic acid => Water + 11,12-Epoxyeicosatrienoic acid; enzyme: Cytochrome P450 2B6 (CYP2B6); EC 1.14.13.-; in Endoplasmic Reticulum Membrane
38. 11,12-Epoxyeicosatrienoic acid + Water => 11,12-DiHETrE; enzyme: Epoxide hydratase 2 (EPHX2); in Cytoplasm
39. Oxygen + Arachidonic acid => Water + 16(R)-HETE; enzyme: Cytochrome P450 2C8 (CYP2C8); EC 1.14.14.1; in Endoplasmic Reticulum Membrane
40. Oxygen + Arachidonic acid => Water + 14,15-Epoxy-5,8,11-eicosatrienoic acid; enzyme: Cytochrome P450 2B6 (CYP2B6); EC 1.14.13.-; in Endoplasmic Reticulum Membrane
41. 14,15-Epoxy-5,8,11-eicosatrienoic acid + Water => 14,15-DiHETrE; enzyme: Epoxide hydratase 2 (EPHX2); in Cytoplasm
42. 2 Oxygen + Arachidonic acid => Prostaglandin G2; enzyme: Prostaglandin G/H synthase 2 (PTGS2), Prostaglandin G/H synthase 1 (PTGS1); EC 1.14.99.1; in Endoplasmic Reticulum Membrane
43. Prostaglandin G2 => Water + Prostaglandin H2; enzyme: Prostaglandin G/H synthase 2 (PTGS2), Prostaglandin G/H synthase 1 (PTGS1); EC 1.14.99.1; in Endoplasmic Reticulum Membrane
44. Prostaglandin H2 => Thromboxane A2; enzyme: Thromboxane-A synthase (TBXAS1); EC 5.3.99.5; in Endoplasmic Reticulum Membrane
45. Thromboxane A2 => Thromboxane B2; spontaneous; in Endoplasmic Reticulum
46. Thromboxane B2 => 11-Dehydro-thromboxane B2; spontaneous; in Endoplasmic Reticulum
47. Prostaglandin H2 => Prostaglandin I2; enzyme: Prostacyclin synthase (PTGIS); EC 5.3.99.4; in Endoplasmic Reticulum Membrane
48. Prostaglandin I2 => 6-Keto-prostaglandin F1a; spontaneous; in Endoplasmic Reticulum
49. 6-Keto-prostaglandin F1a => 6-Ketoprostaglandin E1; spontaneous; in Endoplasmic Reticulum
50. Prostaglandin H2 => Prostaglandin E2; enzyme: Prostaglandin E synthase (PTGES); EC 5.3.99.3; in Endoplasmic Reticulum Membrane
51. Prostaglandin E2 + NADPH => Prostaglandin F2a + NADP; enzyme: Carbonyl reductase [NADPH] 1 (CBR1); in Cytoplasm
52. Prostaglandin E2 => Prostaglandin A2; spontaneous; in Endoplasmic Reticulum
53. Prostaglandin A2 => Prostaglandin-c2; spontaneous; in Endoplasmic Reticulum
54. Prostaglandin-c2 => Prostaglandin B2; spontaneous; in Endoplasmic Reticulum
55. Prostaglandin H2 => Prostaglandin D2; enzyme: Prostaglandin-H2 D-isomerase (PTGDS); EC 5.3.99.2; in Cytoplasm
56. Prostaglandin D2 => Prostaglandin J2; spontaneous; in Endoplasmic Reticulum
57. Prostaglandin J2 => δ-12-Prostaglandin J2; spontaneous; in Endoplasmic Reticulum
58. δ-12-Prostaglandin J2 => 15-Deoxy-d-12,14-PGJ2; spontaneous; in Endoplasmic Reticulum
59. Prostaglandin D2 + NADPH => 11-Epi-PGF2a + NADP; enzyme: Aldo-keto reductase family 1 member C3 (AKR1C3); in Cytoplasm
60. Prostaglandin H2 => Prostaglandin F2a; enzyme: Prostamide/prostaglandin F synthase (PRXL2B); EC 1.11.1.20; in Cytoplasm

## Regulation
Inhibition (-): Phenylbutazone inhibition of Prostaglandin G/H synthase 1; Prostaglandin G/H synthase 1 (PTGS1) [Endoplasmic Reticulum]; Phenylbutazone [Cytosol]
Inhibition (-): Prostaglandin G/H synthase 2 (PTGS2) [Endoplasmic Reticulum]; Phenylbutazone inhibition of Prostaglandin G/H synthase 2; Phenylbutazone [Cytosol]

## Linked pathways
Phenylbutazone inhibition of Prostaglandin G/H synthase 2; Phenylbutazone inhibition of Prostaglandin G/H synthase 1

## References
PMID 809810, PMID 2512924, PMID 1907252, PMID 1734857, PMID 8181472, PMID 8473346, PMID 1380156, PMID 10492403, PMID 10860554, PMID 10833273, PMID 3654641, PMID 2821541, PMID 7628486, PMID 8052639, PMID 7937884, PMID 8626689, PMID 2904146, PMID 2907498, PMID 2563599, PMID 10220143, PMID 12496980, PMID 3658677, PMID 8185632

Pathway: Phenylbutazone Action Pathway (SMP0000701, PW000678)